Published model iRS1563: Phosphonate and phosphinate metabolism
Organism: Zea mays
3 reactions and 5 genes.
The model file names no subsystems; reactions are grouped by the subsystem or pathway that their identifiers have in BiGG, VMH, KEGG or MetaCyc, so a group may be only a fragment of its pathway.

1. CTP:choline-phosphate cytidylyltransferase
   CTP + N-Trimethyl-2-aminoethylphosphonate <=> Diphosphate + CMP-N-trimethyl-2-aminoethylphosphonate  (cytoplasm)
   Genes: LOC100273566 [GRMZM2G024482]

2. CTP:ethanolamine-phosphate cytidylyltransferase
   CTP + 2-Aminoethylphosphonate => Diphosphate + CMP-2-aminoethylphosphonate  (cytoplasm)
   Genes: GRMZM2G304362 and LOC100192012 [GRMZM2G323679] and LOC100192012 [GRMZM2G323679]

3. CMP-2-aminoethylphosphonate:1,2-diacylglycerol ethanolaminephosphotransferase
   Diacylglycerol + CMP-2-aminoethylphosphonate => CMP + H+ + Diacylglyceryl-2-aminoethylphosphonate  (cytoplasm)
   Genes: LOC103648617 [GRMZM2G106099] or LOC100283790 [GRMZM2G013478]

Genes: LOC100273566, GRMZM2G304362, LOC100192012, LOC103648617, LOC100283790